Regulon: PerR regulon
Organism: Bacillus subtilis subsp. subtilis str. 168
Source: RegPrecise 3
Regulator type: Transcription factor
Regulation mode: repressor
Size: 15 genes in 9 operons
Method: comparative genomics reconstruction; positions are relative to the first gene's start codon
Biological process: Oxidative stress response; Peroxide stress response
Effector: Hydrogen peroxide; Manganese ion, (Mn2+); Iron ion, (Fe2+)
Regulator family: FUR
Regulator locus tag: BSU08730
Regulog: PerR - Bacillales

Regulated operons:
Operon yozI
  Sites: GTATAAGTATAATAA at -162 (score 4.1); TTATAATTATTATAA at -54 (score 6)
  yozI (BSU18870): Hypothetical protein
Operon zosA
  Sites: TGATAATTATTATCA at -179 (score 4.8); TTAAAATAATTATAA at -156 (score 5.7)
  zosA (BSU13850): Zn(2+)-translocating P-type ATPase
Operon spxA
  Site: TTAGAGTAATTTCAA at -65 (score 4.5)
  spxA (BSU11500): Transcriptional regulator
Operon perR
  Sites: TTATAAACATTACAA at -51 (score 5); TAAGAATTTTTTTTA at -34 (score 4.2)
  perR (BSU08730): Transcriptional regulator of peroxide stress response, Fur family
Operon mrgA
  Site: TTATAATTATTATAA at -83 (score 6)
  mrgA (BSU32990): Metalloregulation DNA-binding stress protein
Operon katA
  Site: TTATAATAATTATAA at -78 (score 6)
  katA (BSU08820): Catalase (EC 1.11.1.6)
Operon hemA-hemX-hemC-hemD-hemB-hemL
  Sites: TTATAATTATTATAA at -79 (score 6); TTAGAATGATTATAA at -49 (score 5.5)
  hemA (BSU28170): Glutamyl-tRNA reductase (EC 1.2.1.70)
  hemX (BSU28160): HemX protein, negative effector of steady-state concentration of glutamyl-tRNA reductase
  hemC (BSU28150): Porphobilinogen deaminase (EC 2.5.1.61)
  hemD (BSU28140): Uroporphyrinogen-III synthase (EC 4.2.1.75)
  hemB (BSU28130): Delta-aminolevulinic acid dehydratase (EC 4.2.1.24)
  hemL (BSU28120): Glutamate-1-semialdehyde aminotransferase (EC 5.4.3.8)
Operon fur
  Sites: TTAAAATCATTATTA at -116 (score 5.2); TTATAATAATTATAG at -76 (score 5.6)
  fur (BSU23520): Transcriptional regulator for iron transport and metabolism
Operon ahpC-ahpF
  Site: TTAGAATTATTATTG at -60 (score 4.9)
  ahpC (BSU40090): Alkyl hydroperoxide reductase protein C (EC 1.6.4.-)
  ahpF (BSU40100): Alkyl hydroperoxide reductase protein F (EC 1.6.4.-)
